MNXR197006: reaction in the MetaNetX namespace

Reaction: NADH (MNXM10) + H(+) (MNXM1) + butane (MNXM44968) + O2 (MNXM735438) = (2R)-butan-2-ol (MNXM30835) + NAD(+) (MNXM8) + H2O (WATER)
Mass and charge balanced.

The same reaction in each source database:
- ModelSEED rxn44372: NADH + O2 + H+ + butane = H2O + NAD + (2R)-2-butanol
